MetaCyc pathway: superpathway of aromatic amino acid biosynthesis

23 reactions in ModelSEED biochemistry, ordered through shared intermediates.

1. rxn00493 | L-Phenylalanine:2-oxoglutarate aminotransferase | 2-Oxoglutarate + L-Phenylalanine <=> L-Glutamate + Phenylpyruvate | EC 2.6.1.1, 2.6.1.5, 2.6.1.57, 2.6.1.58, 2.6.1.9; dG'0 -0.0 +/- 0.0 kcal/mol (openTECR)
2. rxn00527 | L-tyrosine:2-oxoglutarate aminotransferase | 2-Oxoglutarate + L-Tyrosine <=> L-Glutamate + p-hydroxyphenylpyruvate | EC 2.6.1.1, 2.6.1.5, 2.6.1.57, 2.6.1.9; dG'0 0.1 +/- 0.0 kcal/mol (openTECR)
3. rxn41056 | unnamed reaction | NADPH + H+ => NADP + Shikimate | EC 1.1.1.25
4. rxn01739 | ATP:shikimate 3-phosphotransferase | ATP + Shikimate <=> ADP + H+ + 3-phosphoshikimate | EC 2.7.1.71; dG'0 -7.7 +/- 0.7 kcal/mol (eQuilibrator)
5. rxn02476 | Phosphoenolpyruvate:3-phosphoshikimate 5-O-(1-carboxyvinyl)-transferase | Phosphoenolpyruvate + 3-phosphoshikimate <=> Phosphate + 5-O--1-Carboxyvinyl-3-phosphoshikimate | EC 2.5.1.19; dG'0 -3.2 +/- 0.6 kcal/mol (eQuilibrator)
6. rxn01255 | 5-O-(1-Carboxyvinyl)-3-phosphoshikimate phosphate-lyase (chorismate-forming) | 5-O--1-Carboxyvinyl-3-phosphoshikimate => Phosphate + Chorismate | EC 4.2.3.5
7. rxn00727 | Chorismate pyruvate-lyase (amino-accepting) | L-Glutamine + Chorismate => Pyruvate + L-Glutamate + H+ + Anthranilate | EC 4.1.3.27
8. rxn00791 | N-(5-Phospho-D-ribosyl)anthranilate:pyrophosphate phosphoribosyl-transferase | Anthranilate + PRPP => PPi + N-5-phosphoribosyl-anthranilate | EC 2.4.2.18
9. rxn02508 | N-(5-Phospho-beta-D-ribosyl)anthranilate ketol-isomerase | N-5-phosphoribosyl-anthranilate <=> 1-(2-carboxyphenylamino)-1-deoxyribulose 5-phosphate | EC 5.3.1.24; dG'0 -1.6 +/- 0.3 kcal/mol (eQuilibrator)
10. rxn02507 | 1-(2-Carboxyphenylamino)-1-deoxy-D-ribulose-5-phosphate carboxy-lyase(cyclizing) | H+ + 1-(2-carboxyphenylamino)-1-deoxyribulose 5-phosphate => H2O + CO2 + Indoleglycerol phosphate | EC 4.1.1.48
11. rxn01682 | (1S,2R)-1-C-(indol-3-yl)glycerol 3-phosphate D-glyceraldehyde-3-phosphate-lyase | Indoleglycerol phosphate <=> Glyceraldehyde3-phosphate + indol | EC 4.1.2.8, 4.2.1.20; dG'0 4.6 +/- 0.0 kcal/mol (openTECR)
12. rxn00474 | L-serine hydro-lyase (adding indole; L-tryptophan-forming) | L-Serine + indol => H2O + L-Tryptophan | EC 4.2.1.122, 4.2.1.20; dG'0 -11.6 +/- 0.3 kcal/mol (eQuilibrator)
13. rxn44480 | unnamed reaction | Phosphate => Phosphoenolpyruvate + 3-phosphoshikimate | EC 2.5.1.19
14. rxn01332 | Phosphoenolpyruvate:D-erythrose-4-phosphate C-(1-carboxyvinyl)transferase (phosphate hydrolysing, 2-carboxy-2-oxoethyl-forming) | H2O + Phosphoenolpyruvate + D-Erythrose4-phosphate => Phosphate + DAHP | EC 2.5.1.54, 4.1.2.15; dG'0 -17.0 +/- 0.6 kcal/mol (eQuilibrator)
15. rxn02212 | 2-Dehydro-3-deoxy-D-arabino-heptonate 7-phosphate phosphate-lyase (cyclyzing) | DAHP => Phosphate + 5-Dehydroquinate | EC 4.2.3.4
16. rxn02213 | 3-Dehydroquinate hydro-lyase | 5-Dehydroquinate <=> H2O + 3-Dehydroshikimate | EC 4.2.1.10; dG'0 -1.3 +/- 0.5 kcal/mol (openTECR)
17. rxn01740 | Shikimate:NADP+ 3-oxidoreductase | NADP + Shikimate <=> NADPH + H+ + 3-Dehydroshikimate | EC 1.1.1.25, 1.1.1.282; dG'0 1.4 +/- 0.5 kcal/mol (openTECR)
18. rxn04662 | shikimate:NAD+ 3-oxidoreductase | NAD + Shikimate <=> NADH + H+ + 3-Dehydroshikimate | EC 1.1.1.-, 1.1.1.282; dG'0 3.6 +/- 0.4 kcal/mol (eQuilibrator)
19. rxn01000 | prephenate hydro-lyase (decarboxylating; phenylpyruvate-forming) | H+ + Prephenate => H2O + CO2 + Phenylpyruvate | EC 4.2.1.51, 4.2.1.91
20. rxn01256 | Chorismate pyruvatemutase | Chorismate => Prephenate | EC 5.4.99.5
21. rxn01268 | Prephenate:NAD+ oxidoreductase(decarboxylating) | NAD + Prephenate => NADH + CO2 + p-hydroxyphenylpyruvate | EC 1.3.1.12
22. rxn24538 | YdiB | Shikimate + NAD-P-OR-NOP <=> H+ + 3-Dehydroshikimate + NADH-P-OR-NOP | EC 1.1.1.282
23. rxn44286 | unnamed reaction | Shikimate + NAD-P-OR-NOP <=> H+ + NADH-P-OR-NOP | EC 1.1.1.282

Classes: Proteinogenic Amino Acid Biosynthesis; Amino Acid Biosynthesis

Contained in: superpathway of chorismate metabolism

Contains: 3-dehydroquinate biosynthesis I; 4-hydroxyphenylpyruvate biosynthesis; chorismate biosynthesis from 3-dehydroquinate; chorismate biosynthesis I; L-phenylalanine biosynthesis I; L-tryptophan biosynthesis; L-tyrosine biosynthesis I; superpathway of L-phenylalanine biosynthesis; superpathway of L-tryptophan biosynthesis; superpathway of L-tyrosine biosynthesis